# Inosine-5'-monophosphate dehydrogenase IMD2 (IMD2, YHR216W, UniProt P38697); also called IMP dehydrogenase, IMPD, IMPDH

Organism: Saccharomyces cerevisiae S288C
EC: 1.1.1.205
General function: Involved in catalytic activity
Specific function: Inosine 5'-phosphate + NAD(+) + H(2)O = xanthosine 5'-phosphate + NADH

## Pathways
Purine metabolism (ec00230)

## Reactions
Inosinic acid + NAD + water => NADH + Xanthylic acid + hydron

## Metabolites
NAD; NADH; Xanthylic acid; Inosinic acid; NAD(+); hydron; water

## Gene Ontology
Function: IMP dehydrogenase activity; catalytic activity; oxidoreductase activity; oxidoreductase activity, acting on CH-OH group of donors; oxidoreductase activity, acting on the CH-OH group of donors, NAD or NADP as acceptor
Process: metabolic process; oxidation reduction

## References
PMID 8091229, PMID 14562106